MNXR180606: R_Bc6

Reaction: L-Glutamate_biomass = L-glutamate
Not balanced or not checked.
Compounds:
- L-Glutamate_biomass (MNXM527755; seedM:cpd29804)
- L-glutamate (MNXM741173; chebi:29985), C5H8NO4, charge -1, SMILES [NH3+][C@@H](CCC(=O)[O-])C(=O)[O-]

The same reaction in each source database:
- ModelSEED rxn34274 (R_Bc6): L-Glutamate = L-Glutamate_biomass
